IL-1B pre-stimulation enhances the therapeutic effects of endometrial regenerative cells on experimental colitis
IL-1β pre-stimulation enhances the therapeutic effects of endometrial regenerative cells on experimental colitis. Dingding Yu, et al. Stem Cell Res Ther. 2021;12:324. PMC8180147, F7

IL-1β-primed ERCs promoted the anti-inflammatory profile transformation through Wnt/β-catenin pathway activation. Wnt/β-catenin pathway is participating in regulating the development and differentiation of immunocytes and exhibiting anti-inflammatory effects in chronic disease. In the present study, DKK1 expression in ERC turned to be decreased after priming with IL-1β. After infusing IL-1β-primed ERCs into colitis mice, it was found that the β-catenin expression in splenic and colonic tissues were strikingly increased. Moreover, the inflammatory profile (Th1, Th17, M1, IFN-γ, IL-17, TNF-α, and IL-6) was transformed into an anti-inflammatory state (Th2, Treg, M2, IL-4, and IL-10), which is in line with the β-catenin expression changes. Therefore, in this study, we hypothesize that downregulating DKK1 expression in ERCs could promote the wnt/β-catenin pathway activation in immune cells, which would enhance the anti-inflammatory properties and optimize the immunomodulatory effect of ERCs

Text mining of the figure suggests these Homo sapiens genes: DKK1, NELFCD, WNT1, WNT2, WNT2B, WNT3, WNT3A, WNT4, WNT6, WNT7A, WNT7B, WNT8A, WNT8B, WNT9A, WNT9B, WNT10A, WNT10B, WNT11, WNT16, WNT5A, WNT5B, IL4, IL17A, IL10, IL6, TNF, IL13, CTNNB1
